Organism: Bos taurus
Type: enzyme
General function: Involved in ATP binding

Associated metabolites:
ADP

Protein: MAPK14 protein (gene MAPK14, UniProt A6QLR9, BMDBP01188)